Organism: Escherichia coli K-12 MG1655
Source: ECMDB

Metabolites
1-Acyl-sn-glycero-3-phosphoethanolamine (N-C14:1); 1-Acyl-sn-glycero-3-phosphoethanolamine (N-C16:1); 1-Acyl-sn-glycero-3-phosphoglycerol (N-C14:1); 1-Acyl-sn-glycero-3-phosphoglycerol (N-C16:1); 1-Acyl-sn-glycero-3-phosphoglycerol (N-C18:1); 2-Acyl-sn-glycero-3-phosphoethanolamine (N-C14:1); 2-Acyl-sn-glycero-3-phosphoethanolamine (N-C16:1); 2-Acyl-sn-glycero-3-phosphoethanolamine (N-C18:1); 2-Acyl-sn-glycero-3-phosphoglycerol (N-C14:1); 2-Acyl-sn-glycero-3-phosphoglycerol (N-C16:1); 2-Acyl-sn-glycero-3-phosphoglycerol (N-C18:1); 2-Acylglycerophosphocholine; ADP; Acetaldehyde; Adenosine triphosphate; Ammonia; CDP-1,2-Dioctadecanoylglycerol; CDP-DG(10:0/10:0); CDP-DG(10:0/12:0); CDP-DG(10:0/14:0); CDP-DG(10:0/15:0); CDP-DG(10:0/16:0); CDP-DG(10:0/16:1(9Z)); CDP-DG(10:0/18:0); CDP-DG(10:0/18:1(9Z)); CDP-DG(10:0/19:1(9Z)); CDP-DG(12:0/10:0); CDP-DG(12:0/14:0); CDP-DG(12:0/15:0); CDP-DG(12:0/16:0); CDP-DG(12:0/16:1(9Z)); CDP-DG(12:0/18:0); CDP-DG(12:0/18:1(9Z)); CDP-DG(12:0/19:1(9Z)); CDP-DG(14:0/10:0); CDP-DG(14:0/12:0); CDP-DG(14:0/15:0); CDP-DG(14:0/16:0); CDP-DG(14:0/16:1(9Z)); CDP-DG(14:0/18:0); CDP-DG(14:0/18:1(9Z)); CDP-DG(14:0/19:1(9Z)); CDP-DG(15:0/10:0); CDP-DG(15:0/12:0); CDP-DG(15:0/14:0); CDP-DG(15:0/15:0); CDP-DG(15:0/16:0); CDP-DG(15:0/16:1(9Z)); CDP-DG(15:0/18:0); CDP-DG(15:0/18:1(9Z)); CDP-DG(15:0/19:1(9Z)); CDP-DG(16:0/10:0); CDP-DG(16:0/12:0); CDP-DG(16:0/14:0); CDP-DG(16:0/15:0); CDP-DG(16:0/16:0); CDP-DG(16:0/16:1(9Z)); CDP-DG(16:0/18:0); CDP-DG(16:0/18:1(11Z)); CDP-DG(16:0/18:1(9Z)); CDP-DG(16:0/19:1(9Z)); CDP-DG(16:1(9Z)/10:0); CDP-DG(16:1(9Z)/12:0); CDP-DG(16:1(9Z)/14:0); CDP-DG(16:1(9Z)/15:0); CDP-DG(16:1(9Z)/16:0); CDP-DG(16:1(9Z)/18:0); CDP-DG(16:1(9Z)/18:1(9Z)); CDP-DG(16:1(9Z)/19:1(9Z)); CDP-DG(18:0/10:0); CDP-DG(18:0/12:0); CDP-DG(18:0/14:0); CDP-DG(18:0/15:0); CDP-DG(18:0/16:0); CDP-DG(18:0/16:1(9Z)); CDP-DG(18:0/18:0); CDP-DG(18:0/18:1(11Z)); CDP-DG(18:0/18:1(9Z)); CDP-DG(18:0/19:1(9Z)); CDP-DG(18:1(11Z)/16:0); CDP-DG(18:1(11Z)/18:0); CDP-DG(18:1(11Z)/18:1(11Z)); CDP-DG(18:1(11Z)/18:1(9Z)); CDP-DG(18:1(11Z)/22:6(4Z,7Z,10Z,13Z,16Z,19Z)); CDP-DG(18:1(9Z)/10:0); CDP-DG(18:1(9Z)/12:0); CDP-DG(18:1(9Z)/14:0); CDP-DG(18:1(9Z)/15:0); CDP-DG(18:1(9Z)/16:0); CDP-DG(18:1(9Z)/16:1(9Z)); CDP-DG(18:1(9Z)/18:0); CDP-DG(18:1(9Z)/18:1(11Z)); CDP-DG(18:1(9Z)/18:1(9Z)); CDP-DG(18:1(9Z)/19:1(9Z)); CDP-DG(19:1(9Z)/10:0); CDP-DG(19:1(9Z)/12:0); CDP-DG(19:1(9Z)/14:0); CDP-DG(19:1(9Z)/15:0); CDP-DG(19:1(9Z)/16:0); CDP-DG(19:1(9Z)/16:1(9Z)); CDP-DG(19:1(9Z)/18:0); CDP-DG(19:1(9Z)/18:1(9Z)); CDP-DG(19:1(9Z)/19:1(9Z)); CL(14:0/15:0cyclo/14:0/17:0cycw7c); CL(14:0/15:0cyclo/17:0cycw7c/14:0); CL(14:0/16:0/14:0/16:0); CL(14:0/16:0/14:0/16:1(9Z)); CL(14:0/16:0/14:0/18:1(9Z)); CL(14:0/16:0/14:0/19:0cycv8c); CL(14:0/16:0/16:1(9Z)/14:0); CL(14:0/16:0/18:1(9Z)/14:0); CL(14:0/16:0/19:0cycv8c/14:0); CL(14:0/16:1(9Z)/14:0/16:1(9Z)); CL(14:0/16:1(9Z)/14:0/18:1(9Z)); CL(14:0/16:1(9Z)/14:0/19:0cycv8c); CL(14:0/16:1(9Z)/18:1(9Z)/14:0); CL(14:0/16:1(9Z)/19:0cycv8c/14:0); CL(14:0/18:1(9Z)/14:0/14:0); CL(14:0/18:1(9Z)/14:0/17:0cycw7c); CL(14:0/18:1(9Z)/14:0/18:1(9Z)); CL(14:0/18:1(9Z)/14:0/19:0cycv8c); CL(14:0/18:1(9Z)/17:0cycw7c/14:0); CL(14:0/18:1(9Z)/19:0cycv8c/14:0); CL(14:0/19:0cycv8c/14:0/17:0cycw7c); CL(14:0/19:0cycv8c/14:0/19:0cycv8c); CL(14:0/19:0cycv8c/17:0cycw7c/14:0); CL(15:0cyclo/14:0/14:0/17:0cycw7c); CL(15:0cyclo/14:0/16:1(9Z)/16:1(9Z)); CL(15:0cyclo/14:0/17:0cycw7c/14:0); CL(15:0cyclo/14:0/17:0cycw7c/17:0cycw7c); CL(15:0cyclo/14:0/18:1(9Z)/18:1(9Z)); CL(15:0cyclo/14:0/19:0cycv8c/19:0cycv8c); CL(15:0cyclo/15:0cyclo/14:0/16:0); CL(15:0cyclo/15:0cyclo/14:0/16:1(9Z)); CL(15:0cyclo/15:0cyclo/14:0/18:1(9Z)); CL(15:0cyclo/15:0cyclo/14:0/19:0cycv8c); CL(15:0cyclo/15:0cyclo/15:0cyclo/15:0cyclo); CL(15:0cyclo/15:0cyclo/15:0cyclo/18:1(9Z)); CL(15:0cyclo/15:0cyclo/15:0cyclo/19:0cycv8c); CL(15:0cyclo/15:0cyclo/16:0/14:0); CL(15:0cyclo/15:0cyclo/16:0/16:1(9Z)); CL(15:0cyclo/15:0cyclo/16:0/17:0cycw7c); CL(15:0cyclo/15:0cyclo/16:0/18:1(9Z)); CL(15:0cyclo/15:0cyclo/16:0/19:0cycv8c); CL(15:0cyclo/15:0cyclo/16:1(9Z)/14:0); CL(15:0cyclo/15:0cyclo/16:1(9Z)/16:0); CL(15:0cyclo/15:0cyclo/16:1(9Z)/16:1(9Z)); CL(15:0cyclo/15:0cyclo/16:1(9Z)/17:0cycw7c); CL(15:0cyclo/15:0cyclo/16:1(9Z)/18:1(9Z)); CL(15:0cyclo/15:0cyclo/16:1(9Z)/19:0cycv8c); CL(15:0cyclo/15:0cyclo/17:0cycw7c/16:0); CL(15:0cyclo/15:0cyclo/17:0cycw7c/16:1(9Z)); CL(15:0cyclo/15:0cyclo/17:0cycw7c/17:0cycw7c); CL(15:0cyclo/15:0cyclo/17:0cycw7c/18:1(9Z)); CL(15:0cyclo/15:0cyclo/17:0cycw7c/19:0cycv8c); CL(15:0cyclo/15:0cyclo/18:1(9Z)/14:0); CL(15:0cyclo/15:0cyclo/18:1(9Z)/15:0cyclo); CL(15:0cyclo/15:0cyclo/18:1(9Z)/16:0); CL(15:0cyclo/15:0cyclo/18:1(9Z)/16:1(9Z)); CL(15:0cyclo/15:0cyclo/18:1(9Z)/17:0cycw7c); CL(15:0cyclo/15:0cyclo/18:1(9Z)/18:1(9Z)); CL(15:0cyclo/15:0cyclo/18:1(9Z)/19:0cycv8c); CL(15:0cyclo/15:0cyclo/19:0cycv8c/14:0); CL(15:0cyclo/15:0cyclo/19:0cycv8c/15:0cyclo); CL(15:0cyclo/15:0cyclo/19:0cycv8c/16:0); CL(15:0cyclo/15:0cyclo/19:0cycv8c/16:1(9Z)); CL(15:0cyclo/15:0cyclo/19:0cycv8c/17:0cycw7c); CL(15:0cyclo/15:0cyclo/19:0cycv8c/18:1(9Z)); CL(15:0cyclo/15:0cyclo/19:0cycv8c/19:0cycv8c); CL(15:0cyclo/16:0/14:0/15:0cyclo); CL(15:0cyclo/16:0/15:0cyclo/14:0); CL(15:0cyclo/16:0/15:0cyclo/16:1(9Z)); CL(15:0cyclo/16:0/15:0cyclo/17:0cycw7c); CL(15:0cyclo/16:0/15:0cyclo/18:1(9Z)); CL(15:0cyclo/16:0/15:0cyclo/19:0cycv8c); CL(15:0cyclo/16:0/16:0/16:0); CL(15:0cyclo/16:0/16:0/16:1(9Z)); CL(15:0cyclo/16:0/16:0/17:0cycw7c); CL(15:0cyclo/16:0/16:0/18:1(9Z)); CL(15:0cyclo/16:0/16:0/19:0cycv8c); CL(15:0cyclo/16:0/16:1(9Z)/15:0cyclo); CL(15:0cyclo/16:0/16:1(9Z)/16:0); CL(15:0cyclo/16:0/16:1(9Z)/16:1(9Z)); CL(15:0cyclo/16:0/17:0cycw7c/15:0cyclo); CL(15:0cyclo/16:0/17:0cycw7c/16:0); CL(15:0cyclo/16:0/17:0cycw7c/17:0cycw7c); CL(15:0cyclo/16:0/18:1(9Z)/15:0cyclo); CL(15:0cyclo/16:0/18:1(9Z)/16:0); CL(15:0cyclo/16:0/18:1(9Z)/18:1(9Z)); CL(15:0cyclo/16:0/19:0cycv8c/15:0cyclo); CL(15:0cyclo/16:0/19:0cycv8c/16:0); CL(15:0cyclo/16:0/19:0cycv8c/19:0cycv8c); CL(15:0cyclo/16:1(9Z)/14:0/15:0cyclo); CL(15:0cyclo/16:1(9Z)/14:0/16:1(9Z)); CL(15:0cyclo/16:1(9Z)/15:0cyclo/14:0); CL(15:0cyclo/16:1(9Z)/15:0cyclo/16:1(9Z)); CL(15:0cyclo/16:1(9Z)/15:0cyclo/17:0cycw7c); CL(15:0cyclo/16:1(9Z)/15:0cyclo/18:1(9Z)); CL(15:0cyclo/16:1(9Z)/15:0cyclo/19:0cycv8c); CL(15:0cyclo/16:1(9Z)/16:0/16:0); CL(15:0cyclo/16:1(9Z)/16:0/16:1(9Z)); CL(15:0cyclo/16:1(9Z)/16:1(9Z)/14:0); CL(15:0cyclo/16:1(9Z)/16:1(9Z)/15:0cyclo); CL(15:0cyclo/16:1(9Z)/16:1(9Z)/16:0); CL(15:0cyclo/16:1(9Z)/16:1(9Z)/16:1(9Z)); CL(15:0cyclo/16:1(9Z)/16:1(9Z)/17:0cycw7c); CL(15:0cyclo/16:1(9Z)/16:1(9Z)/18:1(9Z)); CL(15:0cyclo/16:1(9Z)/16:1(9Z)/19:0cycv8c); CL(15:0cyclo/16:1(9Z)/17:0cycw7c/15:0cyclo); CL(15:0cyclo/16:1(9Z)/17:0cycw7c/16:1(9Z)); CL(15:0cyclo/16:1(9Z)/17:0cycw7c/17:0cycw7c); CL(15:0cyclo/16:1(9Z)/18:1(9Z)/15:0cyclo); CL(15:0cyclo/16:1(9Z)/18:1(9Z)/16:1(9Z)); CL(15:0cyclo/16:1(9Z)/18:1(9Z)/18:1(9Z)); CL(15:0cyclo/16:1(9Z)/19:0cycv8c/15:0cyclo); CL(15:0cyclo/16:1(9Z)/19:0cycv8c/16:1(9Z)); CL(15:0cyclo/16:1(9Z)/19:0cycv8c/19:0cycv8c); CL(15:0cyclo/17:0cycw7c/14:0/14:0); CL(15:0cyclo/17:0cycw7c/14:0/17:0cycw7c); CL(15:0cyclo/17:0cycw7c/15:0cyclo/17:0cycw7c); CL(15:0cyclo/17:0cycw7c/16:0/16:0); CL(15:0cyclo/17:0cycw7c/16:0/17:0cycw7c); CL(15:0cyclo/17:0cycw7c/16:1(9Z)/16:1(9Z)); CL(15:0cyclo/17:0cycw7c/16:1(9Z)/17:0cycw7c); CL(15:0cyclo/17:0cycw7c/17:0cycw7c/14:0); CL(15:0cyclo/17:0cycw7c/17:0cycw7c/15:0cyclo); CL(15:0cyclo/17:0cycw7c/17:0cycw7c/16:0); CL(15:0cyclo/17:0cycw7c/17:0cycw7c/16:1(9Z)); CL(15:0cyclo/17:0cycw7c/17:0cycw7c/17:0cycw7c); CL(15:0cyclo/17:0cycw7c/17:0cycw7c/18:1(9Z)); CL(15:0cyclo/17:0cycw7c/17:0cycw7c/19:0cycv8c); CL(15:0cyclo/17:0cycw7c/18:1(9Z)/17:0cycw7c); CL(15:0cyclo/17:0cycw7c/18:1(9Z)/18:1(9Z)); CL(15:0cyclo/17:0cycw7c/19:0cycv8c/17:0cycw7c); CL(15:0cyclo/18:1(9Z)/14:0/15:0cyclo); CL(15:0cyclo/18:1(9Z)/14:0/18:1(9Z)); CL(15:0cyclo/18:1(9Z)/15:0cyclo/14:0); CL(15:0cyclo/18:1(9Z)/15:0cyclo/17:0cycw7c); CL(15:0cyclo/18:1(9Z)/15:0cyclo/18:1(9Z)); CL(15:0cyclo/18:1(9Z)/15:0cyclo/19:0cycv8c); CL(15:0cyclo/18:1(9Z)/16:0/16:0); CL(15:0cyclo/18:1(9Z)/16:0/18:1(9Z)); CL(15:0cyclo/18:1(9Z)/16:1(9Z)/16:1(9Z)); CL(15:0cyclo/18:1(9Z)/16:1(9Z)/18:1(9Z)); CL(15:0cyclo/18:1(9Z)/17:0cycw7c/15:0cyclo); CL(15:0cyclo/18:1(9Z)/17:0cycw7c/17:0cycw7c); CL(15:0cyclo/18:1(9Z)/17:0cycw7c/18:1(9Z)); CL(15:0cyclo/18:1(9Z)/18:1(9Z)/14:0); CL(15:0cyclo/18:1(9Z)/18:1(9Z)/15:0cyclo); CL(15:0cyclo/18:1(9Z)/18:1(9Z)/16:0); CL(15:0cyclo/18:1(9Z)/18:1(9Z)/16:1(9Z)); CL(15:0cyclo/18:1(9Z)/18:1(9Z)/17:0cycw7c); CL(15:0cyclo/18:1(9Z)/18:1(9Z)/18:1(9Z)); CL(15:0cyclo/18:1(9Z)/18:1(9Z)/19:0cycv8c); CL(15:0cyclo/18:1(9Z)/19:0cycv8c/15:0cyclo); CL(15:0cyclo/18:1(9Z)/19:0cycv8c/18:1(9Z)); CL(15:0cyclo/18:1(9Z)/19:0cycv8c/19:0cycv8c); CL(15:0cyclo/19:0cycv8c/14:0/15:0cyclo); CL(15:0cyclo/19:0cycv8c/14:0/19:0cycv8c); CL(15:0cyclo/19:0cycv8c/15:0cyclo/14:0); CL(15:0cyclo/19:0cycv8c/15:0cyclo/17:0cycw7c); CL(15:0cyclo/19:0cycv8c/15:0cyclo/19:0cycv8c); CL(15:0cyclo/19:0cycv8c/16:0/16:0); CL(15:0cyclo/19:0cycv8c/16:0/19:0cycv8c); CL(15:0cyclo/19:0cycv8c/16:1(9Z)/16:1(9Z)); CL(15:0cyclo/19:0cycv8c/16:1(9Z)/19:0cycv8c); CL(15:0cyclo/19:0cycv8c/17:0cycw7c/15:0cyclo); CL(15:0cyclo/19:0cycv8c/17:0cycw7c/17:0cycw7c); CL(15:0cyclo/19:0cycv8c/18:1(9Z)/18:1(9Z)); CL(15:0cyclo/19:0cycv8c/18:1(9Z)/19:0cycv8c); CL(15:0cyclo/19:0cycv8c/19:0cycv8c/14:0); CL(15:0cyclo/19:0cycv8c/19:0cycv8c/15:0cyclo); CL(15:0cyclo/19:0cycv8c/19:0cycv8c/16:0); CL(15:0cyclo/19:0cycv8c/19:0cycv8c/16:1(9Z)); CL(15:0cyclo/19:0cycv8c/19:0cycv8c/18:1(9Z)); CL(15:0cyclo/19:0cycv8c/19:0cycv8c/19:0cycv8c); CL(16:0/14:0/14:0/16:0); CL(16:0/14:0/14:0/16:1(9Z)); CL(16:0/14:0/14:0/18:1(9Z)); CL(16:0/14:0/14:0/19:0cycv8c); CL(16:0/14:0/16:0/14:0); CL(16:0/14:0/16:1(9Z)/14:0); CL(16:0/14:0/16:1(9Z)/16:1(9Z)); CL(16:0/14:0/17:0cycw7c/17:0cycw7c); CL(16:0/14:0/18:1(9Z)/14:0); CL(16:0/14:0/18:1(9Z)/18:1(9Z)); CL(16:0/14:0/19:0cycv8c/14:0); CL(16:0/14:0/19:0cycv8c/19:0cycv8c); CL(16:0/15:0cyclo/14:0/15:0cyclo); CL(16:0/15:0cyclo/15:0cyclo/14:0); CL(16:0/15:0cyclo/15:0cyclo/16:1(9Z)); CL(16:0/15:0cyclo/15:0cyclo/17:0cycw7c); CL(16:0/15:0cyclo/15:0cyclo/18:1(9Z)); CL(16:0/15:0cyclo/15:0cyclo/19:0cycv8c); CL(16:0/15:0cyclo/16:0/16:0); CL(16:0/15:0cyclo/16:0/16:1(9Z)); CL(16:0/15:0cyclo/16:0/17:0cycw7c); CL(16:0/15:0cyclo/16:0/18:1(9Z)); CL(16:0/15:0cyclo/16:0/19:0cycv8c); CL(16:0/15:0cyclo/16:1(9Z)/15:0cyclo); CL(16:0/15:0cyclo/16:1(9Z)/16:0); CL(16:0/15:0cyclo/16:1(9Z)/16:1(9Z)); CL(16:0/15:0cyclo/17:0cycw7c/15:0cyclo); CL(16:0/15:0cyclo/17:0cycw7c/16:0); CL(16:0/15:0cyclo/17:0cycw7c/17:0cycw7c); CL(16:0/15:0cyclo/18:1(9Z)/15:0cyclo); CL(16:0/15:0cyclo/18:1(9Z)/16:0); CL(16:0/15:0cyclo/18:1(9Z)/18:1(9Z)); CL(16:0/15:0cyclo/19:0cycv8c/15:0cyclo); CL(16:0/15:0cyclo/19:0cycv8c/16:0); CL(16:0/15:0cyclo/19:0cycv8c/19:0cycv8c); CL(16:0/16:0/14:0/14:0); CL(16:0/16:0/14:0/16:1(9Z)); CL(16:0/16:0/14:0/17:0cycw7c); CL(16:0/16:0/14:0/18:1(9Z)); CL(16:0/16:0/14:0/19:0cycv8c); CL(16:0/16:0/16:0/16:0); CL(16:0/16:0/16:0/16:1(9Z)); CL(16:0/16:0/16:0/17:0cycw7c); CL(16:0/16:0/16:0/18:1(9Z)); CL(16:0/16:0/16:0/19:0cycv8c); CL(16:0/16:0/16:1(9Z)/14:0); CL(16:0/16:0/16:1(9Z)/15:0cyclo); CL(16:0/16:0/16:1(9Z)/16:0); CL(16:0/16:0/16:1(9Z)/16:1(9Z)); CL(16:0/16:0/16:1(9Z)/17:0cycw7c); CL(16:0/16:0/16:1(9Z)/18:1(9Z)); CL(16:0/16:0/16:1(9Z)/19:0cycv8c); CL(16:0/16:0/17:0cycw7c/14:0); CL(16:0/16:0/17:0cycw7c/15:0cyclo); CL(16:0/16:0/17:0cycw7c/16:0); CL(16:0/16:0/17:0cycw7c/16:1(9Z)); CL(16:0/16:0/17:0cycw7c/17:0cycw7c); CL(16:0/16:0/17:0cycw7c/18:1(9Z)); CL(16:0/16:0/17:0cycw7c/19:0cycv8c); CL(16:0/16:0/18:1(9Z)/14:0); CL(16:0/16:0/18:1(9Z)/15:0cyclo); CL(16:0/16:0/18:1(9Z)/16:0); CL(16:0/16:0/18:1(9Z)/16:1(9Z)); CL(16:0/16:0/18:1(9Z)/17:0cycw7c); CL(16:0/16:0/18:1(9Z)/18:1(9Z)); CL(16:0/16:0/18:1(9Z)/19:0cycv8c); CL(16:0/16:0/19:0cycv8c/14:0); CL(16:0/16:0/19:0cycv8c/15:0cyclo); CL(16:0/16:0/19:0cycv8c/16:0); CL(16:0/16:0/19:0cycv8c/16:1(9Z)); CL(16:0/16:0/19:0cycv8c/17:0cycw7c); CL(16:0/16:0/19:0cycv8c/18:1(9Z)); CL(16:0/16:1(9Z)/14:0/14:0); CL(16:0/16:1(9Z)/14:0/16:0); CL(16:0/16:1(9Z)/14:0/16:1(9Z)); CL(16:0/16:1(9Z)/16:0/14:0); CL(16:0/16:1(9Z)/16:0/16:1(9Z)); CL(16:0/16:1(9Z)/16:0/17:0cycw7c); CL(16:0/16:1(9Z)/16:0/18:1(9Z)); CL(16:0/16:1(9Z)/16:0/19:0cycv8c); CL(16:0/16:1(9Z)/16:1(9Z)/14:0); CL(16:0/16:1(9Z)/16:1(9Z)/16:0); CL(16:0/16:1(9Z)/16:1(9Z)/16:1(9Z)); CL(16:0/16:1(9Z)/16:1(9Z)/17:0cycw7c); CL(16:0/16:1(9Z)/16:1(9Z)/18:1(9Z)); CL(16:0/16:1(9Z)/16:1(9Z)/19:0cycv8c); CL(16:0/16:1(9Z)/17:0cycw7c/16:0); CL(16:0/16:1(9Z)/17:0cycw7c/16:1(9Z)); CL(16:0/16:1(9Z)/17:0cycw7c/17:0cycw7c); CL(16:0/16:1(9Z)/18:1(9Z)/16:0); CL(16:0/16:1(9Z)/18:1(9Z)/16:1(9Z)); CL(16:0/16:1(9Z)/18:1(9Z)/18:1(9Z)); CL(16:0/16:1(9Z)/19:0cycv8c/16:0); CL(16:0/16:1(9Z)/19:0cycv8c/16:1(9Z)); CL(16:0/16:1(9Z)/19:0cycv8c/19:0cycv8c); CL(16:0/17:0cycw7c/14:0/16:0); CL(16:0/17:0cycw7c/14:0/17:0cycw7c); CL(16:0/17:0cycw7c/16:0/14:0); CL(16:0/17:0cycw7c/16:0/17:0cycw7c); CL(16:0/17:0cycw7c/16:1(9Z)/16:1(9Z)); CL(16:0/17:0cycw7c/16:1(9Z)/17:0cycw7c); CL(16:0/17:0cycw7c/17:0cycw7c/14:0); CL(16:0/17:0cycw7c/17:0cycw7c/16:1(9Z)); CL(16:0/17:0cycw7c/17:0cycw7c/17:0cycw7c); CL(16:0/17:0cycw7c/17:0cycw7c/18:1(9Z)); CL(16:0/17:0cycw7c/17:0cycw7c/19:0cycv8c); CL(16:0/17:0cycw7c/18:1(9Z)/17:0cycw7c); CL(16:0/17:0cycw7c/18:1(9Z)/18:1(9Z)); CL(16:0/17:0cycw7c/19:0cycv8c/17:0cycw7c); CL(16:0/17:0cycw7c/19:0cycv8c/19:0cycv8c); CL(16:0/18:1(9Z)/14:0/14:0); CL(16:0/18:1(9Z)/14:0/16:0); CL(16:0/18:1(9Z)/14:0/18:1(9Z)); CL(16:0/18:1(9Z)/16:0/14:0); CL(16:0/18:1(9Z)/16:0/17:0cycw7c); CL(16:0/18:1(9Z)/16:0/18:1(9Z)); CL(16:0/18:1(9Z)/16:0/19:0cycv8c); CL(16:0/18:1(9Z)/16:1(9Z)/16:1(9Z)); CL(16:0/18:1(9Z)/16:1(9Z)/18:1(9Z)); CL(16:0/18:1(9Z)/17:0cycw7c/16:0); CL(16:0/18:1(9Z)/17:0cycw7c/17:0cycw7c); CL(16:0/18:1(9Z)/17:0cycw7c/18:1(9Z)); CL(16:0/18:1(9Z)/18:1(9Z)/14:0); CL(16:0/18:1(9Z)/18:1(9Z)/16:0)

Pathway: Glycerophospholipid metabolism (ec00564) (part 1 of 2)